CYP51A1: innate immunity interactions
Curated in InnateDB. Organism: Homo sapiens.

- CYP51A1 interacts with EGR1 (physical association; CYP51A1 dna). chromatin immunoprecipitation assay, monocyte, peripheral blood, PMID 19374776
- CYP51A1 interacts with ELAVL1 (physical association; CYP51A1 rna). anti bait coimmunoprecipitation, epithelial cell, cervical cancer cell line, PMID 19322201